Tetrahydrofolate interconversion in Colwellia psychrerythraea (strain 34H / ATCC BAA-681) (Vibrio psychroerythus)

Class: One-carbon metabolism

Member: Bifunctional protein FolD 1, gene folD1 (CPS_3133), UniProt Q47ZE0, EC 1.5.1.5, 3.5.4.9
  (6R)-5,10-methylene-5,6,7,8-tetrahydrofolate + NADP(+) = (6R)-5,10-methenyltetrahydrofolate + NADPH [RHEA:22812]
  (6R)-5,10-methenyltetrahydrofolate + H2O = (6R)-10-formyltetrahydrofolate + H(+) [RHEA:23700]
  Function: Catalyzes the oxidation of 5,10-methylenetetrahydrofolate to 5,10-methenyltetrahydrofolate and then the hydrolysis of 5,10-methenyltetrahydrofolate to 10-formyltetrahydrofolate.
  Evidence for the pathway: by sequence model
Member: Bifunctional protein FolD 2, gene folD2 (CPS_3791), UniProt Q47XL6, EC 1.5.1.5, 3.5.4.9
  (6R)-5,10-methylene-5,6,7,8-tetrahydrofolate + NADP(+) = (6R)-5,10-methenyltetrahydrofolate + NADPH [RHEA:22812]
  (6R)-5,10-methenyltetrahydrofolate + H2O = (6R)-10-formyltetrahydrofolate + H(+) [RHEA:23700]
  Evidence for the pathway: by sequence model
Member: Serine hydroxymethyltransferase 1, gene glyA1 (CPS_0728), UniProt Q488N6, EC 2.1.2.1
  (6R)-5,10-methylene-5,6,7,8-tetrahydrofolate + glycine + H2O = (6S)-5,6,7,8-tetrahydrofolate + L-serine [RHEA:15481]
  Cofactors: pyridoxal 5'-phosphate
  Location: Cytoplasm
  Function: Catalyzes the reversible interconversion of serine and glycine with tetrahydrofolate (THF) serving as the one-carbon carrier. This reaction serves as the major source of one-carbon groups required for the biosynthesis of purines, thymidylate, methionine, and other important biomolecules. Also exhibits THF-independent aldolase activity toward beta-hydroxyamino acids, producing glycine and aldehydes, via a retro-aldol mechanism.
  Evidence for the pathway: by sequence model
Member: Serine hydroxymethyltransferase 2, gene glyA2 (CPS_2477), UniProt Q481S6, EC 2.1.2.1
  (6R)-5,10-methylene-5,6,7,8-tetrahydrofolate + glycine + H2O = (6S)-5,6,7,8-tetrahydrofolate + L-serine [RHEA:15481]
  Cofactors: pyridoxal 5'-phosphate
  Location: Cytoplasm
  Evidence for the pathway: by sequence model
Member: Serine hydroxymethyltransferase 3, gene glyA3 (CPS_3844), UniProt Q47XG4, EC 2.1.2.1
  (6R)-5,10-methylene-5,6,7,8-tetrahydrofolate + glycine + H2O = (6S)-5,6,7,8-tetrahydrofolate + L-serine [RHEA:15481]
  Cofactors: pyridoxal 5'-phosphate
  Location: Cytoplasm
  Function: Catalyzes the reversible interconversion of serine and glycine with tetrahydrofolate (THF) serving as the one-carbon carrier. This reaction serves as the major source of one-carbon groups required for the biosynthesis of purines, thymidylate, methionine, and other important biomolecules. Also exhibits THF-independent aldolase activity toward beta-hydroxyamino acids, producing glycine and aldehydes, via a retro-aldol mechanism.
  Evidence for the pathway: by sequence model
Member: Serine hydroxymethyltransferase 4, gene glyA4 (CPS_4031), UniProt Q47WY2, EC 2.1.2.1
  (6R)-5,10-methylene-5,6,7,8-tetrahydrofolate + glycine + H2O = (6S)-5,6,7,8-tetrahydrofolate + L-serine [RHEA:15481]
  Cofactors: pyridoxal 5'-phosphate
  Location: Cytoplasm
  Function: Catalyzes the reversible interconversion of serine and glycine with tetrahydrofolate (THF) serving as the one-carbon carrier. This reaction serves as the major source of one-carbon groups required for the biosynthesis of purines, thymidylate, methionine, and other important biomolecules. Also exhibits THF-independent aldolase activity toward beta-hydroxyamino acids, producing glycine and aldehydes, via a retro-aldol mechanism.
  Evidence for the pathway: by sequence model
